L-arabinose degradation via L-ribulose in Staphylococcus aureus (strain N315)

Class: Carbohydrate degradation

Sub-pathway: D-xylulose 5-phosphate from L-arabinose (bacterial route)
Step 2 of 3: Ribulokinase, gene araB (SA0510), UniProt P63550, EC 2.7.1.16
  D-ribulose + ATP = D-ribulose 5-phosphate + ADP + H(+) [RHEA:17601]
  L-ribulose + ATP = L-ribulose 5-phosphate + ADP + H(+) [RHEA:22072]
  Evidence for the pathway: by sequence model
